ModelSEED biochemistry: compounds

k-Strophanthin-beta (cpd16575): formula C36H54O14, charge 0, mass 710.0; SMILES CO[C@H]1C[C@H](O[C@H]2CC[C@]3(C=O)[C@H]4CC[C@]5(C)[C@@H](C6=CC(=O)OC6)CC[C@]5(O)[C@@H]4CC[C@]3(O)C2)O[C@H](C)[C@H]1O[C@@H]1O[C@H](CO)[C@@H](O)[C@H](O)[C@H]1O; InChIKey FHIREUBIEIPPMC-SADZTDHOSA-N; KEGG C16820
Guvacoline (cpd16576): formula C7H12NO2, charge 1, mass 141.0; SMILES COC(=O)C1=CCC[NH2+]C1; InChIKey DYPLDWLIOGXSSE-UHFFFAOYSA-O; KEGG C16821
9-Aminocamptothecin (cpd16577): formula C20H17N3O4, charge 0, mass 363.0; SMILES CC[C@@]1(O)C(=O)OCc2c1cc1n(c2=O)Cc2cc3c(N)cccc3nc2-1; InChIKey FUXVKZWTXQUGMW-FQEVSTJZSA-N; KEGG C16822
Distigmine (cpd16578): formula C22H32N4O4, charge 2, mass 416.0; SMILES CN(CCCCCCN(C)C(=O)Oc1ccc[n+](C)c1)C(=O)Oc1ccc[n+](C)c1; InChIKey AHZBEVXBKNYXPU-UHFFFAOYSA-N; KEGG C16823
Selenoprotein (cpd16579): formula C5H12O, charge 0, mass 88.0; synonyms Protein L-selenocysteine; KEGG C16824; reaction: L-Selenocysteinyl-tRNA(Sec) <=> Selenoprotein (rxn11950)
Neomenthyl acetate (cpd16580): formula C12H22O2, charge 0, mass 198.0; SMILES CC(=O)O[C@H]1C[C@H](C)CC[C@H]1C(C)C; InChIKey XHXUANMFYXWVNG-USWWRNFRSA-N; KEGG C16825; reaction: Acetyl-CoA + (+)-Neomenthol <=> CoA + Neomenthyl acetate (rxn12172)
Caffeoquinone (cpd16582): formula C9H5O4, charge -1, mass 177.0; SMILES O=C([O-])/C=C/C1=CC(=O)C(=O)C=C1; InChIKey QPYQKHOKNCVKGE-DUXPYHPUSA-M; synonyms Caffeic acid quinone; KEGG C16828; reaction: O2 + 4-Coumarate => H2O + Caffeoquinone (rxn11971)
gamma-Humulene (cpd16583): formula C15H24, charge 0, mass 204.0; SMILES C=C1/C=C/C(C)(C)CCC/C(C)=C/CC1; InChIKey FNXUOGPQAOCFKU-PVYBRLDNSA-N; KEGG C16829; MetaCyc CPD-8730; reaction: Farnesyldiphosphate => PPi + gamma-Humulene (rxn12181)
Protein N6-(dihydrolipoyl)lysine (cpd16584): formula C8H16NORS2, charge 0, mass 629.0; SMILES *NC(=O)CCCCC(S)CCS; KEGG C16832; reaction: NAD + Protein N6-(dihydrolipoyl)lysine <=> NADH + H+ + Protein N6-(lipoyl)lysine (rxn12189)
beta-Phenylalanoyl-CoA (cpd16585): formula C30H42N8O17P3S, charge -3, mass 912.0; SMILES CC(C)(COP(=O)([O-])OP(=O)([O-])OC[C@H]1O[C@@H](n2cnc3c(N)ncnc32)[C@H](O)[C@@H]1OP(=O)([O-])[O-])[C@@H](O)C(=O)NCCC(=O)NCCSC(=O)C[C@@H]([NH3+])c1ccccc1; InChIKey SUUAAMNYLVZHRN-JOQFVOQGSA-K; synonyms (R)-3-Amino-3-phenylpropanoyl-CoA; (R)-beta-Phenylalanoyl-CoA; Amino phenylpropanoyl-CoA; KEGG C16833; ChEBI 79188; reaction: Baccatin III + beta-Phenylalanoyl-CoA <=> CoA + 3'-N-Debenzoyl-2'-deoxytaxol (rxn12021)
1,4'-Bipiperidine-1'-carboxylic acid (cpd16588): formula C11H20N2O2, charge 0, mass 211.0; SMILES O=C([O-])N1CCC([NH+]2CCCCC2)CC1; InChIKey FJWVEDMJFKIJFB-UHFFFAOYSA-N; synonyms [1,4'-Bipiperidine]-1'-carboxylic acid; KEGG C16836; reaction: H2O + Irinotecan <=> H+ + SN-38 + 1,4'-Bipiperidine-1'-carboxylic acid (rxn12028)
4-Amino-1-piperidinecarboxylic acid (cpd16589): formula C6H12N2O2, charge 0, mass 144.0; SMILES [NH3+]C1CCN(C(=O)[O-])CC1; InChIKey NQNQKLBWDARKDG-UHFFFAOYSA-N; KEGG C16837; reaction: H2O + NPC <=> H+ + SN-38 + 4-Amino-1-piperidinecarboxylic acid (rxn12030)
Alternariol (cpd16590): formula C14H10O5, charge 0, mass 258.0; SMILES Cc1cc(O)cc2oc(=O)c3c(O)cc(O)cc3c12; InChIKey CEBXXEKPIIDJHL-UHFFFAOYSA-N; KEGG C16838
Squalamine (cpd16591): formula C34H67N3O5S, charge 2, mass 629.0; SMILES CC(C)[C@@H](CC[C@@H](C)[C@H]1CC[C@H]2[C@@H]3[C@H](O)C[C@H]4C[C@@H]([NH2+]CCC[NH2+]CCCC[NH3+])CC[C@]4(C)[C@H]3CC[C@]12C)OS(=O)(=O)[O-]; InChIKey UIRKNQLZZXALBI-MSVGPLKSSA-P; KEGG C16841
generic fatty acid chain for free molecules (mass) (cpd16601): reaction: 0.28 Palmitate + 0.09 Oleate + 0.056 Myristic acid + 0.574 cis-hexadec-7-enoate <=> 0.2556 generic fatty acid chain for free molecules (mass) (rxn12304)
generic peptidoglycan (mass) (cpd16661): reaction: Undecaprenyl-diphospho-N-acetylmuramoyl--N-acetylglucosamine-L-ala-D-glu-meso-2-6-diaminopimeloyl-D-ala-D-ala [outside] <=> 0.8 D-Alanine [inside] + Bactoprenyl diphosphate [outside] + 0.9208 generic peptidoglycan (mass) [inside] (rxn12306)
generic phospholipid (mass) (cpd16662): reaction: 0.735 Phosphatidylethanolamine + 0.116 Phosphatidylglycerol + 0.149 Cardiolipin <=> 0.8359 generic phospholipid (mass) (rxn12307)
generic free polysaccharide (mass) (cpd16663): reaction: generic udp-polysaccharide <=> UDP + 0.8 generic free polysaccharide (mass) (rxn12340)
propane aldoxime (cpd16666): formula C6H11N3O4, charge 0, mass 189.0; reaction: propane aldoxime <=> H2O + propane nitrile (rxn12229)
generic wax esters (mass) (cpd16669): reaction: generic wax esters <=> 0.5013 generic wax esters (mass) (rxn12358)
Unbranched cardiolipin (cpd16670): reaction: 0.0002469 Palmitoylcardiolipin (B. subtilis) + 0.0002693 Myristoylcardiolipin (B. subtilis) + 0.000228 Stearoylcardiolipin (B. subtilis) <=> Unbranched cardiolipin (rxn12462)
Isobranched carbiolipin (cpd16671): formula C6H9N2O5, charge -1, mass 189.0; reaction: 0.0002371 Isoheptadecanoylcardiolipin (B. subtilis) + 0.0002576 Isopentadecanoylcardiolipin (B. subtilis) + 0.0002469 Isohexadecanoylcardiolipin (B. subtilis) <=> Isobranched carbiolipin (rxn12463)
Anteisobranched cardiolipin (cpd16672): reaction: 0.0003556 Anteisoheptadecanoylcardiolipin (B. subtilis) + 0.0003864 Anteisopentadecanoylcardiolipin (B. subtilis) <=> Anteisobranched cardiolipin (rxn12464)
Unbranched phosphatidylethanolamine (cpd16673): reaction: 0.0005249 phosphatidylethanolamine ditetradecanoyl + 0.0004824 phosphatidylethanolamine dihexadecanoyl + 0.0004462 phosphatidylethanolamine dioctadecanoyl <=> Unbranched phosphatidylethanolamine (rxn12465)
Isobranched phosphatidylethanolamine (cpd16674): reaction: 0.0003477 Diisoheptadecanoylphosphatidylethanolamine + 0.0003937 Diisotetradecanoylphosphatidylethanolamine + 0.0003771 Diisopentadecanoylphosphatidylethanolamine + 0.0003618 Diisohexadecanoylphosphatidylethanolamine <=> Isobranched phosphatidylethanolamine (rxn12466)
Anteisobranched phosphatidylethanolamine (cpd16675): formula C15H27N2O8PRS, charge -1, mass 427.0; reaction: 0.0006954 Dianteisoheptadecanoylphosphatidylethanolamine + 0.0007541 Dianteisopentadecanoylphosphatidylethanolamine <=> Anteisobranched phosphatidylethanolamine (rxn12467)
Unbranched phosphatidylglycerol (cpd16676): formula C23H41N2O8PRS, charge -1, mass 537.0; reaction: 0.0005013 Phosphatidylglycerol ditetradecanoyl + 0.0004623 Phosphatidylglycerol dihexadecanoyl + 0.000429 Phosphatidylglycerol dioctadecanoyl <=> Unbranched phosphatidylglycerol (rxn12468)
Isobranched phosphatidylglycerol (cpd16677): formula C21H37N2O8PRS, charge -1, mass 509.0; reaction: 0.0003338 Diisoheptadecanoylphosphatidylglycerol + 0.0003759 Diisotetradecanoylphosphatidylglycerol + 0.0003608 Diisopentadecanoylphosphatidylglycerol + 0.0003467 Diisohexadecanoylphosphatidylglycerol <=> Isobranched phosphatidylglycerol (rxn12469)
Anteisobranched phosphatidylglycerol (cpd16678): formula C57H108O17P2, charge -2, mass 1126.0; reaction: 0.0006676 Dianteisoheptadecanoylphosphatidylglycerol + 0.0007215 Dianteisopentadecanoylphosphatidylglycerol <=> Anteisobranched phosphatidylglycerol (rxn12470)
Unbranched, unsubstituted lipoteichoic acid (cpd16679): formula C73H140O17P2, charge -2, mass 1350.0; reaction: 7.3e-05 Palmitoyllipoteichoic acid (n=24), linked, unsubstituted + 7.39e-05 Myristoyllipoteichoic acid (n=24), linked, unsubstituted + 7.22e-05 Stearoyllipoteichoic acid (n=24), linked, unsubstituted <=> Unbranched, unsubstituted lipoteichoic acid (rxn12471)
Isobranched, unsubstituted lipoteichoic acid (cpd16680): formula C73H132O17P2, charge -2, mass 1342.0; reaction: 5.44e-05 Isoheptadecanoyllipoteichoic acid (n=24), linked, unsubstituted + 5.55e-05 Isotetradecanoyllipoteichoic acid (n=24), linked, unsubstituted + 5.51e-05 Isopentadecanoyllipoteichoic acid (n=24), linked, unsubstituted + 5.48e-05 Isohexadecanoyllipoteichoic acid (n=24), linked, unsubstituted <=> Isobranched, unsubstituted lipoteichoic acid (rxn12472)
Anteisobranched, unsubstituted lipoteichoic acid (cpd16681): formula C81H156O17P2, charge -2, mass 1462.0; reaction: 0.0001089 Anteisoheptadecanoyllipoteichoic acid (n=24), linked, unsubstituted + 0.0001102 Anteisopentadecanoyllipoteichoic acid (n=24), linked, unsubstituted <=> Anteisobranched, unsubstituted lipoteichoic acid (rxn12473)
Unbranched, glucose lipoteichoic acid (cpd16682): formula C81H148O17P2, charge -2, mass 1454.0; reaction: 3.94e-05 Palmitoyllipoteichoic acid (n=24), linked, glucose substituted + 3.97e-05 Myristoyllipoteichoic acid (n=24), linked, glucose substituted + 3.92e-05 Stearoyllipoteichoic acid (n=24), linked, glucose substituted <=> Unbranched, glucose lipoteichoic acid (rxn12474)
Isobranched, glucose lipoteichoic acid (cpd16683): formula C39H73NO8P, charge -1, mass 714.0; reaction: 2.95e-05 Isoheptadecanoyllipoteichoic acid (n=24), linked, glucose substituted + 2.98e-05 Isotetradecanoyllipoteichoic acid (n=24), linked, glucose substituted + 2.97e-05 Isopentadecanoyllipoteichoic acid (n=24), linked, glucose substituted + 2.96e-05 Isohexadecanoyllipoteichoic acid (n=24), linked, glucose substituted <=> Isobranched, glucose lipoteichoic acid (rxn12475)
Anteisobranched, glucose lipoteichoic acid (cpd16684): formula C43H81NO8P, charge -1, mass 770.0; reaction: 5.9e-05 Anteisoheptadecanoyllipoteichoic acid (n=24), linked, glucose substituted + 5.94e-05 Anteisopentadecanoyllipoteichoic acid (n=24), linked, glucose substituted <=> Anteisobranched, glucose lipoteichoic acid (rxn12476)
Unbranched, N-acetyl-D-glucosamine lipoteichoic acid (cpd16685): formula C40H74O10P, charge -1, mass 745.0; reaction: 3.53e-05 Palmitoyllipoteichoic acid (n=24), linked, N-acetyl-D-glucosamine + 3.55e-05 Myristoyllipoteichoic acid (n=24), linked, N-acetyl-D-glucosamine + 3.51e-05 Stearoyllipoteichoic acid (n=24), linked, N-acetyl-D-glucosamine <=> Unbranched, N-acetyl-D-glucosamine lipoteichoic acid (rxn12477)
Isobranched, N-acetyl-D-glucosamine lipoteichoic acid (cpd16686): formula C44H82O10P, charge -1, mass 801.0; reaction: 2.64e-05 Isoheptadecanoyllipoteichoic acid (n=24), linked, N-acetyl-D-glucosamine + 2.67e-05 Isotetradecanoyllipoteichoic acid (n=24), linked, N-acetyl-D-glucosamine + 2.66e-05 Isopentadecanoyllipoteichoic acid (n=24), linked, N-acetyl-D-glucosamine + 2.65e-05 Isohexadecanoyllipoteichoic acid (n=24), linked, N-acetyl-D-glucosamine <=> Isobranched, N-acetyl-D-glucosamine lipoteichoic acid (rxn12478)
Anteisobranched, N-acetyl-D-glucosamine lipoteichoic acid (cpd16687): formula C21H39N2O8PRS, charge -1, mass 511.0; reaction: 5.28e-05 Anteisoheptadecanoyllipoteichoic acid (n=24), linked, N-acetyl-D-glucosamine + 5.31e-05 Anteisopentadecanoyllipoteichoic acid (n=24), linked, N-acetyl-D-glucosamine <=> Anteisobranched, N-acetyl-D-glucosamine lipoteichoic acid (rxn12479)
Unbranched, D-alanine lipoteichoic acid (cpd16688): formula C27H49N2O8PRS, charge -1, mass 593.0; reaction: 5.32e-05 Palmitoyllipoteichoic acid (n=24), linked, D-alanine substituted + 5.37e-05 Myristoyllipoteichoic acid (n=24), linked, D-alanine substituted + 5.27e-05 Stearoyllipoteichoic acid (n=24), linked, D-alanine substituted <=> Unbranched, D-alanine lipoteichoic acid (rxn12480)
Isobranched, D-alanine lipoteichoic acid (cpd16689): formula C17H31N2O8PRS, charge -1, mass 455.0; reaction: 3.97e-05 Isoheptadecanoyllipoteichoic acid (n=24), linked, D-alanine substituted + 4.02e-05 Isotetradecanoyllipoteichoic acid (n=24), linked, D-alanine substituted + 4.01e-05 Isopentadecanoyllipoteichoic acid (n=24), linked, D-alanine substituted + 3.99e-05 Isohexadecanoyllipoteichoic acid (n=24), linked, D-alanine substituted <=> Isobranched, D-alanine lipoteichoic acid (rxn12481)
Anteisobranched, D-alanine lipoteichoic acid (cpd16690): formula C6H11O2, charge -1, mass 115.0; reaction: 7.94e-05 Anteisoheptadecanoyllipoteichoic acid (n=24), linked, D-alanine substituted + 8.01e-05 Anteisopentadecanoyllipoteichoic acid (n=24), linked, D-alanine substituted <=> Anteisobranched, D-alanine lipoteichoic acid (rxn12482)